Left side:
- malonate [malonate(2−)] (inside): CHEBI:15792; formula C3H2O4, charge -2; SMILES O=C([O-])CC(=O)[O-]
- sulfate (outside): CHEBI:16189; formula O4S, charge -2; SMILES O=S(=O)([O-])[O-]
Right side:
- malonate [malonate(2−)] (outside): CHEBI:15792; formula C3H2O4, charge -2; SMILES O=C([O-])CC(=O)[O-]
- sulfate (inside): CHEBI:16189; formula O4S, charge -2; SMILES O=S(=O)([O-])[O-]
Reaction SMILES (left to right): O=C([O-])CC(=O)[O-].O=S(=O)([O-])[O-]>>O=C([O-])CC(=O)[O-].O=S(=O)([O-])[O-]
Status: approved, transport across a membrane, chemically balanced.

Enzymes curated in Swiss-Prot (13 proteins, 8 organisms):
- Homo sapiens (Human): SLC25A14, Brain mitochondrial carrier protein 1 (O95258; experimental; PMID:31356773); SLC25A30, Kidney mitochondrial carrier protein 1 (Q5SVS4; experimental; PMID:31356773); SLC25A10, Mitochondrial dicarboxylate carrier (Q9UBX3; experimental; PMID:38780415)
- Saccharomyces cerevisiae (strain ATCC 204508 / S288c) (Baker's yeast): OAC1, Mitochondrial oxaloacetate transport protein (P32332; physiological direction left-to-right and right-to-left; experimental; PMID:18682385)
- Macaca fascicularis (Crab-eating macaque) (Cynomolgus monkey): SLC25A30, Kidney mitochondrial carrier protein 1 (Q8HXE3; by similarity)
- Mus musculus (Mouse): Slc25a30, Kidney mitochondrial carrier protein 1 (Q9CR58; by similarity); Slc25a10, Mitochondrial dicarboxylate carrier (Q9QZD8; by similarity); Slc25a14, Brain mitochondrial carrier protein 1 (Q9Z2B2; by similarity)
- Rattus norvegicus (Rat): Slc25a10, Mitochondrial dicarboxylate carrier (O89035; by similarity); Slc25a30, Kidney mitochondrial carrier protein 1 (Q5PQM9; by similarity)
- Schizosaccharomyces pombe (strain 972 / ATCC 24843) (Fission yeast): oac1, Mitochondrial oxaloacetate transport protein (Q9UTN1; physiological direction left-to-right and right-to-left; by similarity)
- Xenopus laevis (African clawed frog): slc25a30, Kidney mitochondrial carrier protein 1 (Q6GQ22; by similarity)
- Xenopus tropicalis (Western clawed frog) (Silurana tropicalis): slc25a30, Kidney mitochondrial carrier protein 1 (Q5XGI1; by similarity)

Literature: PMID:31356773, PMID:18682385

These participants make up RHEA:73195: malonate(in) + sulfate(out) = malonate(out) + sulfate(in)
Specific form of: a dicarboxylate(in) + sulfate(out) = a dicarboxylate(out) + sulfate(in) (RHEA:76595)
